MNXR132525: reaction in the MetaNetX namespace

Reaction: Hydroxymephenytoin + NADP(+) + H2O = H(+) + mephenytoin + O2 + NADPH
Mass and charge balanced.
EC numbers: 1.14.13

The same reaction in each source database:
- SABIO-RK 13995: H+ + NADPH + O2 + Mephenytoin = H2O + NADP+ + 4-Hydroxymephenytoin
